Target: CENPU
Organism: Homo sapiens
Identifier: Q71F23
Protein name: Centromere protein U

Regulation collected from pathway and interaction resources:
1. PLK1 (Serine/threonine-protein kinase PLK1) inhibits (majority of sources) or activates CENPU [DIP, HINT, IntAct, Lit-BM-17, PhosphoSite, REACH, RLIMS-P, SIGNOR, Sparser, Wang, dbPTM, iPTMnet; PMID 19597481, 21525413, 32707033, 33961781, 21454580, 17081991, 34094674, 17188028, 18215321, 20148280, 24722413, 25658810, 33248027, 34530686, 34759346]
2. FOXP3 (Forkhead box protein P3) regulates transcription of CENPU [HTRIdb; PMID 20554955]
3. hsa-miR-495-3p targets the mRNA of CENPU [miRTarBase; PMID 33902008]
4. Phosphorylation at Ser77 by PLK1 [PhosphoSite, RLIMS-P, SIGNOR; PMID 17081991, 18215321]
5. Phosphorylation at Thr78 by PLK1 [PhosphoSite, REACH, RLIMS-P, SIGNOR, Sparser, dbPTM; PMID 17081991, 17188028, 18215321, 20148280, 24722413, 25658810, 33248027, 34094674, 34530686, 34759346]
6. Binding partners, no direction known: CENPQ [HINT, IntAct; PMID 21454580, 21525413, 26496610, 33961781, 35420891, 35525244, 36085283]; ITGB3BP [HINT, IntAct; PMID 26496610, 33961781, 35420891, 35525244, 36085283]; MLF1 [HPRD, Lit-BM-17; PMID 15116101]; NUP62 [HINT, IntAct; PMID 33961781, 25416956]

Intercellular roles and location: intracellular